Termite mounds contain soil-derived methanotroph communities kinetically adapted to elevated methane concentrations
Termite mounds contain soil-derived methanotroph communities kinetically adapted to elevated methane concentrations. Eleonora Chiri, et al. ISME J. 2020 Nov;14(11):2715-2731. PMC7784690, F5

H4MPT tetrahydromethanopterin pathway, pMMO particulate methane monooxygenase, MDH methanol dehydrogenase, FDH formate dehydrogenase, NiR copper-containing nitrite reductase, I NADH dehydrogenase (complex I), II succinate dehydrogenase (complex II), IV cytochrome aa3 oxidase and cytochrome bo3 oxidase (complex IV). Genes detected are shown in italics. Dashed black lines indicate diffusion. Dashed grey lines indicate reactions performed by three enzymes that were not detected, methanol dehydrogenase, hydroxylamine dehydrogenase and serine hydroxymethyltransferase. It is assumed that these enzymes are encoded by the bacterium, but were not detected given the moderate predicted completeness of the MAG (73%).
